Organism: Homo sapiens
Source: DisGeNet, disease

Members (15):
- ATF7IP, BUB1B, CD9, DMRT1, DPPA3, ERCC1, ERCC4, GDF3, KITLG, NANOG, PHC1, POU5F1, SCNN1A, SLC2A3, TRIP13

Category: Cancer, Embryonal